EC 2.4.1.211: 1,3-beta-galactosyl-N-acetylhexosamine phosphorylase (BRENDA) (part 2 of 2)
Reaction: beta-D-galactopyranosyl-(1->3)-N-acetyl-D-glucosamine + phosphate = alpha-D-galactopyranose 1-phosphate + N-acetyl-D-glucosamine

Protein in Clostridium perfringens ATCC 13124: studied in [Nakajima 2008a]
Substrates and products in Clostridium perfringens ATCC 13124: beta-D-galactopyranosyl-1,3-N-acetyl-D-galactosmine + phosphate -> alpha-D-galactose 1-phosphate + N-acetyl-D-galactosamine (no activity with D-glucose, D-glucosamine, D-fructose, 2-deoxy-D-glucose, D-mannose, maltose, and sucrose as substrates) [Nakajima 2008a]; beta-D-galactopyranosyl-1,3-N-acetyl-D-glucosamine + phosphate -> alpha-D-galactose 1-phosphate + N-acetyl-D-glucosamine [Nakajima 2008a]
KM in Clostridium perfringens ATCC 13124: 0.52 mM for phosphate (beta-D-galactopyranosyl-1,3-N-acetyl-D-galactosmine as substrate) [Nakajima 2008a]; 0.66 mM for phosphate (beta-D-galactopyranosyl-1,3-N-acetyl-D-glucosamine as substrate) [Nakajima 2008a]; 1.7 mM for beta-D-galactopyranosyl-1,3-N-acetyl-D-galactosmine (sequential bi-bi mechanism) [Nakajima 2008a]; 21 mM for beta-D-galactopyranosyl-1,3-N-acetyl-D-glucosamine [Nakajima 2008a]
Molecular weight in Clostridium perfringens ATCC 13124: 80000 Da (SDS-PAGE) [Nakajima 2008a]
pH optimum in Clostridium perfringens ATCC 13124: 6.5 [Nakajima 2008a]
pH range in Clostridium perfringens ATCC 13124: 4.5-5.5 (in presence of sodium acetate) [Nakajima 2008a]; 5.5-6.5 (in presence of MES-NaOH) [Nakajima 2008a]; 6.5-7.5 (in presence of Mops-NaOH) [Nakajima 2008a]; 7.5-9 (in presence of Tris-HCl) [Nakajima 2008a]
Temperature optimum in Clostridium perfringens ATCC 13124: 45 °C [Nakajima 2008a]
pH stability in Clostridium perfringens ATCC 13124: 4-6 (in presence of sodium acetate) [Nakajima 2008a]; 6-7 (in presence of MES-NaOH) [Nakajima 2008a]; 6.5-7.5 (in presence of Mops-NaOH) [Nakajima 2008a]; 7.5-9 (in presence of Tris-HCl) [Nakajima 2008a]
Thermal stability in Clostridium perfringens ATCC 13124: 20-50 °C (in 100 mM buffer containing 20 micromolar DTT) [Nakajima 2008a]
Cloning in Clostridium perfringens ATCC 13124: expression in Escherichia coli [Nakajima 2008a]
Purification in Clostridium perfringens ATCC 13124: of the recombinant protein by Ni-nitrilotriacetic acid agarose column chromatography [Nakajima 2008a]
Names used in Clostridium perfringens ATCC 13124: galacto-N-biose phosphorylase [Nakajima 2008a]; LNBP [Nakajima 2008a]

Protein in Vibrio vulnificus: A0A3Q0KZS1 [Nakajima 2008b]
Substrates and products in Vibrio vulnificus: beta-D-galactopyranosyl-1,3-N-acetyl-D-galactosamine + phosphate -> alpha-D-galactose 1-phosphate + N-acetyl-D-galactosamine (beta-D-galactopyranosyl-1,3-N-acetyl-D-galactosamine is galacto-N-biose) [Nakajima 2008b]; beta-D-galactopyranosyl-1,3-N-acetyl-D-glucosamine + phosphate -> alpha-D-galactose 1-phosphate + N-acetyl-D-glucosamine (beta-D-galactopyranosyl-1,3-N-acetyl-D-glucosamine is lacto-N-biose I, best substrate being 7times more effective than beta-D-galactopyranosyl-1,3-N-acetyl-D-galactosamine) [Nakajima 2008b]; no activity with D-glucose, D-galactose, D-glucosamine, D-fructose, 2-deoxy-D-glucose, D-mannose, maltose, and sucrose [Nakajima 2008b]
KM in Vibrio vulnificus: 0.064 mM for phosphate (with beta-D-galactopyranosyl-1,3-N-acetyl-D-galactosamine as cosubstrate, in 50 mM Tris-HCl (pH 7.5), 10 mM sodium-potassium phosphate buffer, at 30°C) [Nakajima 2008b]; 1.3 mM for phosphate (with beta-D-galactopyranosyl-1,3-N-acetyl-D-glucosamine as cosubstrate, in 50 mM Tris-HCl (pH 7.5), 10 mM sodium-potassium phosphate buffer, at 30°C) [Nakajima 2008b]; 3.6 mM for beta-D-galactopyranosyl-1,3-N-acetyl-D-glucosamine (in 50 mM Tris-HCl (pH 7.5), 10 mM sodium-potassium phosphate buffer, at 30°C) [Nakajima 2008b]; 10 mM for beta-D-galactopyranosyl-1,3-N-acetyl-D-galactosamine (in 50 mM Tris-HCl (pH 7.5), 10 mM sodium-potassium phosphate buffer, at 30°C) [Nakajima 2008b]
kcat in Vibrio vulnificus: 2.2 s-1 for beta-D-galactopyranosyl-1,3-N-acetyl-D-galactosamine (in 50 mM Tris-HCl (pH 7.5), 10 mM sodium-potassium phosphate buffer, at 30°C) [Nakajima 2008b]; 45 s-1 for beta-D-galactopyranosyl-1,3-N-acetyl-D-glucosamine (in 50 mM Tris-HCl (pH 7.5), 10 mM sodium-potassium phosphate buffer, at 30°C) [Nakajima 2008b]
kcat/KM in Vibrio vulnificus: 0.22 mM-1 s-1 for beta-D-galactopyranosyl-1,3-N-acetyl-D-galactosamine (in 50 mM Tris-HCl (pH 7.5), 10 mM sodium-potassium phosphate buffer, at 30°C) [Nakajima 2008b]; 13 mM-1 s-1 for beta-D-galactopyranosyl-1,3-N-acetyl-D-glucosamine (in 50 mM Tris-HCl (pH 7.5), 10 mM sodium-potassium phosphate buffer, at 30°C) [Nakajima 2008b]
Molecular weight in Vibrio vulnificus: 83580 Da (calculated from amino acid sequence) [Nakajima 2008b]
pH optimum in Vibrio vulnificus: 6.5-7.5 [Nakajima 2008b]
Temperature optimum in Vibrio vulnificus: 20 °C [Nakajima 2008b]
pH stability in Vibrio vulnificus: 6.5-9 [Nakajima 2008b]
Thermal stability in Vibrio vulnificus: 30-55 °C (the enzyme is stable at temperatures up to 30°C during incubation for 30 min, the reactions proceed linearly for 5 min at temperatures up to 37°C but do not proceed linearly at 45°C, no reaction is observed at 55°C) [Nakajima 2008b]
Names used in Vibrio vulnificus: beta-1,3-galactosyl-N-acetylhexosamine phosphorylase [Nakajima 2008b]; Gal-GlyNAcP [Nakajima 2008b]; lacto-N-biose I phosphorylase [Nakajima 2008b]

Protein in Bifidobacterium longum subsp. Longum JCM 1217: studied in [Nishimoto 2007a, Nakajima 2008a]; lnpA (E8MF13) (gene lnpA, located in a gene cluster encoding a specific pathway for utilization of galacto-N-biose and lacto-N-biose) [Koyama 2013]
Natural substrates and products in Bifidobacterium longum subsp. Longum JCM 1217: the enzyme reversibly phosphorolyzes galacto-N-biose (Galbeta1, 3GalNAc, GNB) and/or lacto-N-biose I (Galbeta1,3GlcNAc,LNB) to form alpha-galactose 1-phosphate (Gal1P) and the corresponding N-acetylhexosamine [Koyama 2013]
Substrates and products in Bifidobacterium longum subsp. Longum JCM 1217: beta-D-galactopyranosyl-1,3-N-acetyl-D-galactosmine + phosphate -> alpha-D-galactose 1-phosphate + N-acetyl-D-galactosamine (the gene operon for LNBP lnpABCD encodes a lacto-N-biose I and beta-D-galactopyranosyl-1,3-N-acetyl-D-galactosmine metabolic pathway with lacto-N-biose phosphorylase, N-acetylhexosamine 1-kinase, UDP-glucose hexose 1-phosphate uridylyltransferase, and UDP-glucose 4-epimerase, this pathway is involved in the intestinal colonization of bifidobacteria and utilizes lacto-N-biose I from human milk oligosaccharides or beta-D-galactopyranosyl-1,3-N-acetyl-D-galactosmine from mucin sugars) [Nishimoto 2007a]; beta-D-galactopyranosyl-1,3-N-acetyl-D-glucosamine + phosphate -> alpha-D-galactose 1-phosphate + N-acetyl-D-glucosamine [Nishimoto 2007a]; beta-D-galactopyranosyl-1,3-N-acetyl-D-galactosmine + phosphate -> alpha-D-galactose 1-phosphate + N-acetyl-galactosamine [Nakajima 2008a]; beta-D-galactopyranosyl-1,3-N-acetyl-D-glucosamine + phosphate -> alpha-D-galactose 1-phosphate + N-acetyl-glucosamine [Nakajima 2008a]

Protein in Bifidobacterium breve: studied in [Xiao 2010]
Substrates and products in Bifidobacterium breve: beta-D-galactopyranosyl-1,3-N-acetyl-D-glucosamine + phosphate -> alpha-D-galactose 1-phosphate + N-acetyl-D-glucosamine [Xiao 2010]
Function in Bifidobacterium breve: physiological function (GLNBP plays a key role in the colonization of bifidobacteria in the infant intestine) [Xiao 2010]
Names used in Bifidobacterium breve: galacto-N-biose/lacto-N-biose I phosphorylase [Xiao 2010]; GLNBP [Xiao 2010]

Protein in Bifidobacterium longum JCM 1217: strain JCM1217 [Nishimoto 2009]; gltA (A8W790) (strain JCM1217) [Suzuki 2008]
Substrates and products in Bifidobacterium longum JCM 1217: alpha-D-galactose 1-phosphate + N-acetyl-galactosamine -> beta-D-galactopyranosyl-1,3-N-acetyl-D-galactosmine + phosphate [Nishimoto 2009]; beta-D-galactopyranosyl-1,3-N-acetyl-D-galactosamine + phosphate -> alpha-D-galactose 1-phosphate + N-acetyl-D-galactosamine [Suzuki 2008]; beta-D-galactopyranosyl-1,3-N-acetyl-D-glucosamine + phosphate -> alpha-D-galactose 1-phosphate + N-acetyl-D-glucosamine [Suzuki 2008]

Protein in Vibrio vulnificus CMCP6LNBP: A0A3Q0KZS1 [Nakajima 2008b]
Substrates and products in Vibrio vulnificus CMCP6LNBP: beta-D-galactopyranosyl-1,3-N-acetyl-D-galactosamine + phosphate -> alpha-D-galactose 1-phosphate + N-acetyl-D-galactosamine (beta-D-galactopyranosyl-1,3-N-acetyl-D-galactosamine is galacto-N-biose) [Nakajima 2008b]; beta-D-galactopyranosyl-1,3-N-acetyl-D-glucosamine + phosphate -> alpha-D-galactose 1-phosphate + N-acetyl-D-glucosamine (beta-D-galactopyranosyl-1,3-N-acetyl-D-glucosamine is lacto-N-biose I, best substrate being 7times more effective than beta-D-galactopyranosyl-1,3-N-acetyl-D-galactosamine) [Nakajima 2008b]; no activity with D-glucose, D-galactose, D-glucosamine, D-fructose, 2-deoxy-D-glucose, D-mannose, maltose, and sucrose [Nakajima 2008b]

Protein in Cutibacterium acnes JCM 6425: B7XEJ1 (strain JCM6425) [Nakajima 2009b]
Substrates and products in Cutibacterium acnes JCM 6425: beta-D-galactopyranosyl-1,3-N-acetyl-D-galactosamine + phosphate <=> alpha-D-galactose 1-phosphate + N-acetyl-D-galactosamine (GnpA shows approximately 70times higher specific activity of phosphorolysis on beta-D-galactopyranosyl-1,3-N-acetyl-D-galactosamine than that on beta-D-galactopyranosyl-1,3-N-acetyl-D-glucosamine; product: specific activity on N-acetyl-D-galactosamine is approximately 60times higher than that on N-acetyl-D-glucosamine) [Nakajima 2009b]; beta-D-galactopyranosyl-1,3-N-acetyl-D-glucosamine + phosphate <=> alpha-D-galactose 1-phosphate + N-acetyl-D-glucosamine (GnpA shows approximately 70times higher specific activity of phosphorolysis on beta-D-galactopyranosyl-1,3-N-acetyl-D-galactosamine than that on beta-D-galactopyranosyl-1,3-N-acetyl-D-glucosamine) [Nakajima 2009b]; GnpA shows a weak activity on alpha-N-acetylgalactosaminyl-O-serine and does not exhibit significant activity (kcat less than 0.1 s-1) on D-galactose, D-glucose, glucosamine, 2-deoxy-glucose, D-fructose, mannose, maltose, and sucrose, N-acetylgalactosamine 6-sulfate, and N-acetylglucosamine 6-sulfate, GnpA does not act on either D-glucose 1-phosphate or N-acetyl-D-glucosamine 1-phosphate [Nakajima 2009b]

Protein in Cutibacterium acnes JCM 6473: B7XEJ0 (strain JCM6473) [Nakajima 2009b]
Substrates and products in Cutibacterium acnes JCM 6473: beta-D-galactopyranosyl-1,3-N-acetyl-D-galactosamine + phosphate -> alpha-D-galactose 1-phosphate + N-acetyl-D-galactosamine [Nakajima 2009b]; beta-D-galactopyranosyl-1,3-N-acetyl-D-glucosamine + phosphate -> alpha-D-galactose 1-phosphate + N-acetyl-D-glucosamine [Nakajima 2009b]; GnpA shows a weak activity on alpha-N-acetylgalactosaminyl-O-serine and does not exhibit significant activity (kcat less than 0.1 s-1) on D-galactose, D-glucose, glucosamine, 2-deoxy-glucose, D-fructose, mannose, maltose, and sucrose, N-acetylgalactosamine 6-sulfate, and N-acetylglucosamine 6-sulfate, GnpA does not act on either D-glucose 1-phosphate or N-acetyl-D-glucosamine 1-phosphate [Nakajima 2009b]

Protein in Bifidobacterium longum subsp. Longum ATCC 15707: lnpA (E8MF13) [Nishimoto 2020]
Substrates and products in Bifidobacterium longum subsp. Longum ATCC 15707: alpha-D-galactopyranose 1-phosphate + N-acetyl-D-glucosamine -> beta-D-galactopyranosyl-(1->3)-N-acetyl-D-glucosamine + phosphate [Nishimoto 2020]; alpha-D-galactose 1-phosphate + N-acetyl-galactosamine <=> beta-D-galactopyranosyl-1,3-N-acetyl-D-galactosmine + phosphate [Nishimoto 2020]; beta-D-galactopyranosyl-1,3-N-acetyl-D-galactosmine + phosphate <=> alpha-D-galactose 1-phosphate + N-acetyl-galactosamine [Nishimoto 2020]

Protein in no activity in Bifidobacterium adolescentis / no activity in Bifidobacterium angulatum / no activity in Bifidobacterium animalis subsp. lactis / no activity in Bifidobacterium catenulatum / no activity in Bifidobacterium dentium / no activity in Bifidobacterium pseudocatenulatum / no activity in Bifidobacterium thermophilum: studied in [Xiao 2010]

References:
[Nishimoto 2007a] Nishimoto, M.; Kitaoka, M. Identification of N-acetylhexosamine 1-kinase in the complete lacto-N-biose I/galacto-N-biose metabolic pathway in Bifidobacterium longum (2007), Appl. Environ. Microbiol., 73, 6444-6449.
[Nakajima 2008a] Nakajima, M.; Nihira, T.; Nishimoto, M.; Kitaoka, M. Identification of galacto-N-biose phosphorylase from Clostridium perfringens ATCC13124 (2008), Appl. Microbiol. Biotechnol., 78, 465-471.
[Nakajima 2008b] Nakajima, M.; Kitaoka, M. Identification of lacto-N-biose I phosphorylase from Vibrio vulnificus CMCP6 (2008), Appl. Environ. Microbiol., 74, 6333-6337.
[Xiao 2010] Xiao, J.Z.; Takahashi, S.; Nishimoto, M.; Odamaki, T.; Yaeshima, T.; Iwatsuki, K.; Kitaoka, M. Distribution of in vitro fermentation ability of lacto-N-biose I, a major building block of human milk oligosaccharides, in bifidobacterial strains (2010), Appl. Environ. Microbiol., 76, 54-59.
[Nakajima 2009b] Nakajima, M.; Nishimoto, M.; Kitaoka, M. Characterization of beta-1,3-galactosyl-N-acetylhexosamine phosphorylase from Propionibacterium acnes (2009), Appl. Microbiol. Biotechnol., 83, 109-115.
[Nishimoto 2009] Nishimoto, M.; Kitaoka, M. One-pot enzymatic production of beta-D-galactopyranosyl-(1->3)-2-acetamido-2-deoxy-D-galactose (galacto-N-biose) from sucrose and 2-acetamido-2-deoxy-D-galactose (N-acetylgalactosamine) (2009), Carbohydr. Res., 344, 2573-2576.
[Suzuki 2008] Suzuki, R.; Wada, J.; Katayama, T.; Fushinobu, S.; Wakagi, T.; Shoun, H.; Sugimoto, H.; Tanaka, A.; Kumagai, H.; Ashida, H.; Kitaoka, M.; Yamamoto, K. Structural and thermodynamic analyses of solute-binding protein from Bifidobacterium longum specific for core 1 disaccharide and lacto-N-biose I (2008), J. Biol. Chem., 283, 13165-13173.
[Koyama 2013] Koyama, Y.; Hidaka, M.; Nishimoto, M.; Kitaoka, M. Directed evolution to enhance thermostability of galacto-N-biose/lacto-N-biose I phosphorylase (2013), Protein Eng. Des. Sel., 26, 755-761.
[Nishimoto 2020] Nishimoto, M. Large scale production of lacto-N-biose I, a building block of type I human milk oligosaccharides, using sugar phosphorylases (2020), Biosci. Biotechnol. Biochem., 84, 17-24 .